A drug

Properties:
Formula: C2H2Cl2O2. C6H15N
Exact mass: 229.0636
Mol weight: 230.13

Efficacy:
Liver function improving agent

This drug is Diisopropylamine dichloroacetate (JAN).
KEGG drug D01816
Also called: Liverall (TN)

Classification:
Therapeutic category of drugs in Japan > 3  Agents affecting metabolism > 39  Other agents affecting metabolism > 391  Liver disease agents > 3919  Others
Risk category of Japanese OTC drugs > Third-class OTC drugs > Inorganic and organic chemicals > Diisopropylamine dichloroacetate

Comment:
Therapeutic category: 3919
Chemical structure group: DG02939

Cross-references:
CAS: 660-27-5
PubChem: 7848878
ChEBI: 31492
LigandBox: D01816
J-GLOBAL: J422.637B
